Med21 (MGI:MGI:1347064)
Organism: Mus musculus
Type: Gene Ontology causal activity model

Annotated activities:
- Med21 acts causally upstream of or within transcription by RNA polymerase II [PMID 12093747]
- Med21 acts causally upstream of or within blastocyst development (results in development of embryo) [PMID 10500093]
- Med21 acts causally upstream of or within positive regulation of transcription by RNA polymerase II [GO_REF:0000008]
- Med21 acts causally upstream of or within stem cell population maintenance (acts on population of epiblast cell) [PMID 20720539]
- Med21 has protein binding; input Tfg [PMID 11591653]
- Med21 has transcription coactivator activity [GO_REF:0000008]
Other statements:
- Med21 (part of mediator complex) [PMID 15340084]
- Med21 (part of mediator complex) [PMID 20508642]